phosphoadenylyl-sulfate reductase (thioredoxin)
EC 1.8.4.8
Class: Oxidoreductases > Acting on a sulfur group of donors > With a disulfide as acceptor
Systematic name: adenosine 3',5'-bisphosphate,sulfite:thioredoxin-disulfide oxidoreductase (3'-phosphoadenosine-5'-phosphosulfate-forming)
Also called: PAPS reductase, thioredoxin-dependent; PAPS reductase; thioredoxin:adenosine 3'-phosphate 5'-phosphosulfate reductase; 3'-phosphoadenylylsulfate reductase; thioredoxin:3'-phospho-adenylylsulfate reductase; phosphoadenosine-phosphosulfate reductase; adenosine 3',5'-bisphosphate,sulfite:oxidized-thioredoxin oxidoreductase (3'-phosphoadenosine-5'-phosphosulfate-forming)

Reaction:
adenosine 3',5'-bisphosphate + sulfite + thioredoxin disulfide = 3'-phosphoadenylyl sulfate + thioredoxin

Reactions in KEGG:
Thioredoxin + 3'-Phosphoadenylyl sulfate <=> Thioredoxin disulfide + Sulfite + Adenosine 3',5'-bisphosphate (R02021)

Substrates:
adenosine 3',5'-bisphosphate; sulfite; thioredoxin disulfide

Products:
3'-phosphoadenylyl sulfate; thioredoxin

Pathways:
Sulfur metabolism (map00920)
Metabolic pathways (map01100)
Microbial metabolism in diverse environments (map01120)
Sulfur cycle (map01320)

Comment:
Specific for PAPS. The enzyme from Escherichia coli will use thioredoxins from other species.

Orthologs:
phosphoadenosine phosphosulfate reductase (cysH, K00390): budding yeast MET16; E. coli cysH

History:
EC 1.8.4.8 created 1999 as EC 1.8.99.4, transferred 2000 to EC 1.8.4.8

References:
Berendt U et al. Reaction mechanism of thioredoxin: 3'-phospho-adenylylsulfate reductase investigated by site-directed mutagenesis. Eur J Biochem 233:347-56 (1995) PMID:7588765
